N-Substituted-Amino-Acids (cpd27605) in ModelSEED biochemistry

formula C2H3NO2R2, charge 0; SMILES *[NH2+]C(*)C(=O)[O-]

Synonyms: an N-modified amino acid; an N-substituted amino acid

MetaCyc N-Substituted-Amino-Acids

Formed in:
- H2O + N-Substituted-Aminoacyl-tRNA <=> N-Substituted-Amino-Acids + tRNA-Holder (rxn19162, EC 3.1.1.29)
- H2O + N-Substituted-Aminoacyl-tRNA <=> N-Substituted-Amino-Acids + Some-tRNA (rxn27707, EC 3.1.1.29)
- H2O + N-Substituted-Aminoacyl-tRNA <=> N-Substituted-Amino-Acids + tRNAs (rxn45920)